Organism: Homo sapiens

Receptors in cell-cell communication lists:
ACKR3 (Atypical chemokine receptor 3): listed by MetaLinksDB; metabolite binding; score 322
ADORA1 (Adenosine receptor A1): listed by MetaLinksDB; metabolite binding; score 322
ADORA2A (Adenosine receptor A2a): listed by MetaLinksDB; metabolite binding; score 322
ADORA2B (Adenosine receptor A2b): listed by MetaLinksDB; metabolite binding; score 322
ADRA1A (Alpha-1A adrenergic receptor): listed by MetaLinksDB; metabolite binding; score 322
ADRA1B (Alpha-1B adrenergic receptor): listed by MetaLinksDB; metabolite binding; score 322
ADRA1D (Alpha-1D adrenergic receptor): listed by MetaLinksDB; metabolite binding; score 322
ADRA2A (Alpha-2A adrenergic receptor): listed by MetaLinksDB; metabolite binding; score 322
ADRA2C (Alpha-2C adrenergic receptor): listed by MetaLinksDB; metabolite binding; score 322
ADRB1 (Beta-1 adrenergic receptor): listed by MetaLinksDB; metabolite binding; score 322
ADRB2 (Beta-2 adrenergic receptor): listed by MetaLinksDB; metabolite binding; score 322
ADRB3 (Beta-3 adrenergic receptor): listed by MetaLinksDB; metabolite binding; score 322
AGTR1 (Type-1 angiotensin II receptor): listed by MetaLinksDB; metabolite binding; score 322
AGTR2 (Type-2 angiotensin II receptor): listed by MetaLinksDB; metabolite binding; score 322
APLNR (Apelin receptor): listed by MetaLinksDB; metabolite binding; score 322
AVPR1A (Vasopressin V1a receptor): listed by MetaLinksDB; metabolite binding; score 322
AVPR1B (Vasopressin V1b receptor): listed by MetaLinksDB; metabolite binding; score 322
AVPR2 (Vasopressin V2 receptor): listed by MetaLinksDB; metabolite binding; score 322
BDKRB1 (B1 bradykinin receptor): listed by MetaLinksDB; metabolite binding; score 322
BRS3 (Bombesin receptor subtype-3): listed by MetaLinksDB; metabolite binding; score 322
CCKAR (Cholecystokinin receptor type A): listed by MetaLinksDB; metabolite binding; score 322
CCKBR (Gastrin/cholecystokinin type B receptor): listed by MetaLinksDB; metabolite binding; score 322
CCR1 (C-C chemokine receptor type 1): listed by MetaLinksDB; metabolite binding; score 322
CCR3 (C-C chemokine receptor type 3): listed by MetaLinksDB; metabolite binding; score 322
CCR4 (C-C chemokine receptor type 4): listed by MetaLinksDB; metabolite binding; score 322
CCR5 (C-C chemokine receptor type 5): listed by MetaLinksDB; metabolite binding; score 322
CCR9 (C-C chemokine receptor type 9): listed by MetaLinksDB; metabolite binding; score 322
CNR1 (Cannabinoid receptor 1): listed by MetaLinksDB; metabolite binding; score 322
CNR2 (Cannabinoid receptor 2): listed by MetaLinksDB; metabolite binding; score 322
CXCR4 (C-X-C chemokine receptor type 4): listed by MetaLinksDB; metabolite binding; score 322
CXCR6 (C-X-C chemokine receptor type 6): listed by MetaLinksDB; metabolite binding; score 322
DRD2 (Dopamine receptor D2): listed by MetaLinksDB; metabolite binding; score 322
DRD3 (Dopamine receptor D3): listed by MetaLinksDB; metabolite binding; score 322
DRD4 (Dopamine receptor D4): listed by MetaLinksDB; metabolite binding; score 322
DRD5 (Dopamine receptor D5): listed by MetaLinksDB; metabolite binding; score 322
EDNRA (Endothelin-1 receptor): listed by MetaLinksDB; metabolite binding; score 322
EDNRB (Endothelin receptor type B): listed by MetaLinksDB; metabolite binding; score 322
FFAR4 (Free fatty acid receptor 4): listed by MetaLinksDB; metabolite binding; score 322
GALR1 (Galanin receptor type 1): listed by MetaLinksDB; metabolite binding; score 322
GALR2 (Galanin receptor type 2): listed by MetaLinksDB; metabolite binding; score 322
GALR3 (Galanin receptor type 3): listed by MetaLinksDB; metabolite binding; score 322
GHSR (Growth hormone secretagogue receptor type 1): listed by MetaLinksDB; metabolite binding; score 322
GNRHR (Gonadotropin-releasing hormone receptor): listed by MetaLinksDB; metabolite binding; score 322
GPR119 (Glucose-dependent insulinotropic receptor): listed by MetaLinksDB; metabolite binding; score 322
GPR12 (G protein-coupled receptor 12): listed by MetaLinksDB; metabolite binding; score 322
GPR135 (G protein-coupled receptor 135): listed by MetaLinksDB; metabolite binding; score 322
GPR139 (Probable G protein-coupled receptor 139): listed by MetaLinksDB; metabolite binding; score 322
GPR142 (G protein-coupled receptor 142): listed by MetaLinksDB; metabolite binding; score 322
GPR148 (Probable G protein-coupled receptor 148): listed by MetaLinksDB; metabolite binding; score 322
GPR150 (Probable G protein-coupled receptor 150): listed by MetaLinksDB; metabolite binding; score 322
GPR151 (G protein-coupled receptor 151): listed by MetaLinksDB; metabolite binding; score 322
GPR173 (Probable G protein-coupled receptor 173): listed by MetaLinksDB; metabolite binding; score 322
GPR176 (G protein-coupled receptor 176): listed by MetaLinksDB; metabolite binding; score 322
GPR19 (Probable G protein-coupled receptor 19): listed by MetaLinksDB; metabolite binding; score 322
GPR22 (G protein-coupled receptor 22): listed by MetaLinksDB; metabolite binding; score 322
GPR26 (G protein-coupled receptor 26): listed by MetaLinksDB; metabolite binding; score 322
GPR27 (Probable G protein-coupled receptor 27): listed by MetaLinksDB; metabolite binding; score 322
GPR3 (G protein-coupled receptor 3): listed by MetaLinksDB; metabolite binding; score 322
GPR37 (Prosaposin receptor GPR37): listed by MetaLinksDB; metabolite binding; score 322
GPR37L1 (G protein-coupled receptor 37-like 1): listed by MetaLinksDB; metabolite binding; score 322
GPR39 (G protein-coupled receptor 39): listed by MetaLinksDB; metabolite binding; score 322
GPR45 (Probable G protein-coupled receptor 45): listed by MetaLinksDB; metabolite binding; score 322
GPR52 (G protein-coupled receptor 52): listed by MetaLinksDB; metabolite binding; score 322
GPR6 (G protein-coupled receptor 6): listed by MetaLinksDB; metabolite binding; score 322
GPR61 (G protein-coupled receptor 61): listed by MetaLinksDB; metabolite binding; score 322
GPR62 (G protein-coupled receptor 62): listed by MetaLinksDB; metabolite binding; score 322
GPR63 (Probable G protein-coupled receptor 63): listed by MetaLinksDB; metabolite binding; score 322
GPR65 (G protein-coupled receptor 65): listed by MetaLinksDB; metabolite binding; score 322
GPR78 (G protein-coupled receptor 78): listed by MetaLinksDB; metabolite binding; score 322
GPR83 (G protein-coupled receptor 83): listed by MetaLinksDB; metabolite binding; score 322
GPR84 (G protein-coupled receptor 84): listed by MetaLinksDB; metabolite binding; score 322
GPR85 (Probable G protein-coupled receptor 85): listed by MetaLinksDB; metabolite binding; score 322
GPR88 (G protein-coupled receptor 88): listed by MetaLinksDB; metabolite binding; score 322
GRPR (Gastrin-releasing peptide receptor): listed by MetaLinksDB; metabolite binding; score 322
HCRTR1 (Orexin/Hypocretin receptor type 1): listed by MetaLinksDB; metabolite binding; score 322
HCRTR2 (Orexin receptor type 2): listed by MetaLinksDB; metabolite binding; score 322
HRH2 (Histamine H2 receptor): listed by MetaLinksDB; metabolite binding; score 322
HRH3 (Histamine H3 receptor): listed by MetaLinksDB; metabolite binding; score 322
HRH4 (Histamine H4 receptor): listed by MetaLinksDB; metabolite binding; score 322
HTR1A (5-hydroxytryptamine receptor 1A): listed by MetaLinksDB; metabolite binding; score 322
HTR1B (5-hydroxytryptamine receptor 1B): listed by MetaLinksDB; metabolite binding; score 322
HTR1E (5-hydroxytryptamine receptor 1E): listed by MetaLinksDB; metabolite binding; score 322
HTR1F (5-hydroxytryptamine receptor 1F): listed by MetaLinksDB; metabolite binding; score 322
HTR2B (5-hydroxytryptamine receptor 2B): listed by MetaLinksDB; metabolite binding; score 322
HTR2C (5-hydroxytryptamine receptor 2C): listed by MetaLinksDB; metabolite binding; score 322
HTR4 (5-hydroxytryptamine receptor 4): listed by MetaLinksDB; metabolite binding; score 322
HTR5A (5-hydroxytryptamine receptor 5A): listed by MetaLinksDB; metabolite binding; score 322
HTR6 (5-hydroxytryptamine receptor 6): listed by MetaLinksDB; metabolite binding; score 322
HTR7 (5-hydroxytryptamine receptor 7): listed by MetaLinksDB; metabolite binding; score 322
KISS1R (KiSS-1 receptor): listed by MetaLinksDB; metabolite binding; score 322
LPAR1 (Lysophosphatidic acid receptor 1): listed by MetaLinksDB; metabolite binding; score 322
LPAR2 (Lysophosphatidic acid receptor 2): listed by MetaLinksDB; metabolite binding; score 322
LPAR3 (Lysophosphatidic acid receptor 3): listed by MetaLinksDB; metabolite binding; score 322
LTB4R (Leukotriene B4 receptor 1): listed by MetaLinksDB; metabolite binding; score 322
LTB4R2 (Leukotriene B4 receptor 2): listed by MetaLinksDB; metabolite binding; score 322
MC1R (Melanocyte-stimulating hormone receptor): listed by MetaLinksDB; metabolite binding; score 322
MC2R (Adrenocorticotropic hormone receptor): listed by MetaLinksDB; metabolite binding; score 322
MC3R (Melanocortin receptor 3): listed by MetaLinksDB; metabolite binding; score 322
MC4R (Melanocortin receptor 4): listed by MetaLinksDB; metabolite binding; score 322
MC5R (Melanocortin receptor 5): listed by MetaLinksDB; metabolite binding; score 322
MCHR1 (Melanin-concentrating hormone receptor 1): listed by MetaLinksDB; metabolite binding; score 322
MCHR2 (Melanin-concentrating hormone receptor 2): listed by MetaLinksDB; metabolite binding; score 322
MLNR (Motilin receptor): listed by MetaLinksDB; metabolite binding; score 322
NMBR (Neuromedin-B receptor): listed by MetaLinksDB; metabolite binding; score 322
NMUR1 (Neuromedin-U receptor 1): listed by MetaLinksDB; metabolite binding; score 322
NMUR2 (Neuromedin-U receptor 2): listed by MetaLinksDB; metabolite binding; score 322
NPBWR2 (Neuropeptides B/W receptor type 2): listed by MetaLinksDB; metabolite binding; score 322
NPFFR1 (Neuropeptide FF receptor 1): listed by MetaLinksDB; metabolite binding; score 322
NPFFR2 (Neuropeptide FF receptor 2): listed by MetaLinksDB; metabolite binding; score 322
NPSR1 (Neuropeptide S receptor): listed by MetaLinksDB; metabolite binding; score 322
NPY1R (Neuropeptide Y receptor type 1): listed by MetaLinksDB; metabolite binding; score 322
NPY2R (Neuropeptide Y receptor type 2): listed by MetaLinksDB; metabolite binding; score 322
NPY4R (Neuropeptide Y receptor type 4): listed by MetaLinksDB; metabolite binding; score 322
NPY5R (Neuropeptide Y receptor type 5): listed by MetaLinksDB; metabolite binding; score 322
NTSR1 (Neurotensin receptor type 1): listed by MetaLinksDB; metabolite binding; score 322
NTSR2 (Neurotensin receptor type 2): listed by MetaLinksDB; metabolite binding; score 322
OPN1LW (Long-wave-sensitive opsin 1): listed by MetaLinksDB; metabolite binding; score 322
OPN1SW (Short-wave-sensitive opsin 1): listed by MetaLinksDB; metabolite binding; score 322
OPN3 (Opsin-3): listed by MetaLinksDB; metabolite binding; score 322
OPN4 (Melanopsin): listed by MetaLinksDB; metabolite binding; score 322
OPN5 (Opsin-5): listed by MetaLinksDB; metabolite binding; score 322
OPRD1 (Delta-type opioid receptor): listed by MetaLinksDB; metabolite binding; score 322
OPRK1 (Kappa-type opioid receptor): listed by MetaLinksDB; metabolite binding; score 322
OPRL1 (Nociceptin receptor): listed by MetaLinksDB; metabolite binding; score 322
OPRM1 (Mu-type opioid receptor): listed by MetaLinksDB; metabolite binding; score 322
OXTR (Oxytocin receptor): listed by MetaLinksDB; metabolite binding; score 322
PRLHR (Prolactin-releasing peptide receptor): listed by MetaLinksDB; metabolite binding; score 322
PROKR1 (Prokineticin receptor 1): listed by MetaLinksDB; metabolite binding; score 322
PROKR2 (Prokineticin receptor 2): listed by MetaLinksDB; metabolite binding; score 322
PTGDR (Prostaglandin D2 receptor): listed by MetaLinksDB; metabolite binding; score 322
PTGER1 (Prostaglandin E2 receptor EP1 subtype): listed by MetaLinksDB; metabolite binding; score 322
PTGER2 (Prostaglandin E2 receptor EP2 subtype): listed by MetaLinksDB; metabolite binding; score 322
PTGER3 (Prostaglandin E2 receptor EP3 subtype): listed by MetaLinksDB; metabolite binding; score 322
PTGER4 (Prostaglandin E2 receptor EP4 subtype): listed by MetaLinksDB; metabolite binding; score 322
PTGFR (Prostaglandin F2-alpha receptor): listed by MetaLinksDB; metabolite binding; score 322
PTGIR (Prostacyclin receptor): listed by MetaLinksDB; metabolite binding; score 322
QRFPR (Pyroglutamylated RF-amide peptide receptor): listed by MetaLinksDB; metabolite binding; score 322
RHO (Rhodopsin): listed by MetaLinksDB; metabolite binding; score 906
RXFP3 (Relaxin-3 receptor 1): listed by MetaLinksDB; metabolite binding; score 322
RXFP4 (Relaxin-3 receptor 2): listed by MetaLinksDB; metabolite binding; score 322
SSTR1 (Somatostatin receptor type 1): listed by MetaLinksDB; metabolite binding; score 322
SSTR2 (Somatostatin receptor type 2): listed by MetaLinksDB; metabolite binding; score 322
SSTR4 (Somatostatin receptor type 4): listed by MetaLinksDB; metabolite binding; score 322
SSTR5 (Somatostatin receptor type 5): listed by MetaLinksDB; metabolite binding; score 322
TAAR1 (Trace amine-associated receptor 1): listed by MetaLinksDB; metabolite binding; score 322
TAAR2 (Trace amine-associated receptor 2): listed by MetaLinksDB; metabolite binding; score 322
TAAR5 (Trace amine-associated receptor 5): listed by MetaLinksDB; metabolite binding; score 322
TAAR6 (Trace amine-associated receptor 6): listed by MetaLinksDB; metabolite binding; score 322
TAAR8 (Trace amine-associated receptor 8): listed by MetaLinksDB; metabolite binding; score 322
TBXA2R (Thromboxane A2 receptor): listed by MetaLinksDB; metabolite binding; score 322
TRHR (Thyrotropin-releasing hormone receptor): listed by MetaLinksDB; metabolite binding; score 322
UTS2R (Urotensin-2 receptor): listed by MetaLinksDB; metabolite binding; score 322

Ligand: beta-Ionone